Two models for induction of a bimodal distribution in the expression of both comE and comX in a population of S
Bidirectional signaling in the competence regulatory pathway of Streptococcus mutans. Minjun Son, et al. FEMS Microbiol Lett. 2015 Oct;362(19):fnv159. PMC4809993, F1

Two models for induction of a bimodal distribution in the expression of both comE and comX in a population of S. mutans by exogenous CSP. (A) An unidentified positive feedback mechanism is posited to activate comDE bimodally, leading to bimodal activation of downstream bacteriocin genes such as cipB that stimulate the ComRS system and comX. (B) Positive feedback in the ComRS system allows it to become activated bimodally when stimulated by upstream bacteriocin genes, leading to bimodal expression of comX. ComX regulation of comE expression then leads to bimodal activation of comE.
